Proposed mechanism for the UVR phototransduction cascade in HEMs
UV light activates a Gαq/11-coupled phototransduction pathway in human melanocytes. Nicholas W. Bellono, et al. J Gen Physiol. 2014 Feb;143(2):203-214. PMC4001771, F6

Proposed mechanism for the UVR phototransduction cascade in HEMs. (A) UVR stimulates a G protein–coupled receptor in a retinal-dependent manner, and leads to activation of Gαq/11 and PLCβ, which hydrolyzes PIP2 into DAG and IP3. PIP2 hydrolysis regulates the activity of TRPA1 at the plasma membrane to mediate Ca2+ influx, whereas IP3 activates IP3R to mediate Ca2+ release from intracellular stores. The increase in intracellular Ca2+ leads to early melanin synthesis. (B) Predicted contribution of IP3R- and TRPA1-mediated Ca2+ responses to UVR-induced Ca2+signaling kinetics. IP3R contributes to the rapid initial increase in Ca2+, whereas TRPA1 contributes to sustained Ca2+ influx.

Candidate Homo sapiens genes, from OCR of the figure and alias matching: PLCB4, PLCB2, TRPA1, PLCB1, PLCB3
